A compound

Properties
- Formula: C19H18O10
- Exact mass: 406.0900
- Mol weight: 406.34

Classification
- Lipids > PK  Polyketides > PK13 Aromatic polyketides > PK1306 Dibenzofurans, griseofulvins, dibenzopyrans and xanthones
- Phytochemical compounds > Polyketides > Pyrones > Xanthenes
- Glycosides > C-glycosides

This compound is Lancerin.
KEGG compound C10075
Also called: 4-C-Glucosyl-1,3,7-trihydroxyxanthone

Cross-references
- CAS: 81991-99-3
- PubChem: 12261
- KNApSAcK: C00002960
- NIKKAJI: J2.105.520D
